ITIH4: innate immunity interactions
Curated in InnateDB. Organism: Homo sapiens.

ITIH4 interacts with LGALS8 (physical association). pull down, serum, PMID 18263896
LGALS3 interacts with ITIH4 (physical association). pull down, serum, PMID 18263896
LGALS9 interacts with ITIH4 (physical association). pull down, serum, PMID 18263896